EC 1.1.1.1: alcohol dehydrogenase (BRENDA) (part 21 of 39)

KM (continued):
- 0.26 mM for Isobutyraldehyde (wild type enzyme, in 0.1 M glycine-NaOH buffer (pH 10.5), at 65°C); Saccharolobus solfataricus [Pennacchio 2009]
- 0.26 mM for n-Hexanol (isoenzyme TT-ADH); Mesocricetus auratus [Keung 1996]
- 0.26 mM for NAD+; Drosophila melanogaster [Juan 1981]
- 0.26 mM for phenylacetaldehyde; Brevibacterium sp. [Hirano 2005]
- 0.27 mM for 3-Pentanol (wild type enzyme, in 0.1 M glycine-NaOH buffer (pH 10.5), at 65°C); Saccharolobus solfataricus [Pennacchio 2009]
- 0.27 mM for Butyraldehyde (mutant enzyme W95L/N249Y, in 0.1 M glycine-NaOH buffer (pH 10.5), at 65°C); Saccharolobus solfataricus [Pennacchio 2009]
- 0.276 mM for acetaldehyde (isoenzyme 4); Rattus norvegicus [Mezey 1983]
- 0.28 mM for 11-cis-retinol (oxidation with NAD+); Equus caballus [Pocker 1996]
- 0.28 mM for 4-carboxybenzaldehyde (in 50 mM Tris-HCl (pH 7.5) containing 0.2 mM NADH + H+, at 65°C); Saccharolobus solfataricus [Raia 2001]
- 0.28 mM for 4-carboxybenzaldehyde (native enzyme, at 55°C); Saccharolobus solfataricus [Raia 1996]
- 0.28 mM for benzaldehyde (mutant enzyme W95L/N249Y, in 0.1 M glycine-NaOH buffer (pH 10.5), at 65°C); Saccharolobus solfataricus [Pennacchio 2009]
- 0.28 mM for NADP+ (cosubstrate ethanol, pH 8, 60°C); Geobacillus thermodenitrificans [Liu 2009]
- 0.28 mM for NADPH (45°C, pH 6.1, cosubstrate: 3-hydroxy-2-butanone, wild-type enzyme); Pyrococcus furiosus [Campbell 2010]
- 0.28 mM for Pentanol; Homo sapiens [Kedishvili 1995]
- 0.28 mM for propan-1-ol; Megalodesulfovibrio gigas [Hensgens 1993]
- 0.28 mM for Valeraldehyde (pH 6.0, 37°C, recombinant enzyme expressed from Arxula adeninivorans); Rhodococcus ruber [Giersberg 2012]
- 0.286 mM for 2-Octanone (pH 8.0, 60°C); Aeropyrum pernix [Hirakawa 2004]
- 0.29 mM for NAD+ (pH 11.0, temperature not specified in the publication); Haloferax volcanii [Timpson 2012]
- 0.29 mM for NAD+ (pH 8.8, 45°C, mutant enzyme G211InsG); Pyrococcus furiosus [Solanki 2017]
- 0.3 mM for 9-cis-retinol (oxidation with NAD+); Equus caballus [Pocker 1996]
- 0.3 mM for acetaldehyde (isozyme ADH I, pH 5.5, 25°C); Acetobacter pasteurianus [Chinnawirotpisan 2003]
- 0.3 mM for acycloNAD+ (substrate butan-1-ol, pH 8.0, 25°C); Equus caballus [Malver 2014]
- 0.3 mM for benzaldehyde (in 50 mM Tris-HCl (pH 7.5) containing 0.2 mM NADH + H+, at 65°C); Saccharolobus solfataricus [Raia 2001]
- 0.3 mM for benzaldehyde (native enzyme, at 55°C); Saccharolobus solfataricus [Raia 1996]
- 0.3 mM for octanal (isoenzyme ADH-1, pH 7.5); Rattus norvegicus [Julia 1987]
- 0.31 mM for 3beta,12alpha-dihydroxy-5beta-cholanoate (isoenzyme I); Rattus norvegicus [Mezey 1983]
- 0.31 mM for acetaldehyde (isoenzyme 1); Rattus norvegicus [Mezey 1983]
- 0.33 mM for 1-propanol (in the presence of 3 mM NAD+, in 0.1 M glycine-NaOH, pH 9.2, at 65°C); Saccharolobus solfataricus [Raia 2001]
- 0.33 mM for 1-propanol (native enzyme, at 55°C); Saccharolobus solfataricus [Raia 1996]
- 0.33 mM for acetaldehyde (isoenzyme gamma1,gamma1); Homo sapiens [Yin 1984]
- 0.33 mM for acycloNAD+ (substrate hexan-1-ol, pH 8.0, 25°C); Equus caballus [Malver 2014]
- 0.33 mM for acycloNAD+ (substrate propan-1-ol, pH 8.0, 25°C); Equus caballus [Malver 2014]
- 0.33 mM for Isobutyraldehyde (mutant enzyme W95L, in 0.1 M glycine-NaOH buffer (pH 10.5), at 65°C); Saccharolobus solfataricus [Pennacchio 2009]
- 0.33 mM for phenylacetaldehyde (pH 6.0, 37°C, recombinant enzyme expressed from Hansenula polymorpha); Rhodococcus ruber [Giersberg 2012]
- 0.333 mM for benzaldehyde (pH 8.0, 60°C); Aeropyrum pernix [Hirakawa 2004]
- 0.34 mM for acetaldehyde (isozyme ADH1C, at 21-23°C); Homo sapiens [Kollock 2008]
- 0.34 mM for all-trans-retinal (reduction with NADH); Equus caballus [Pocker 1996]
- 0.34 mM for ethanol (40°C, pH 9.0, 50 mM Tris-HCl, 4 M NaCl); Natronomonas pharaonis [Cao 2008]
- 0.34 mM for NAD+; Homo sapiens [Yin 1990]
- 0.35 mM for 2-Buten-1-ol (isoenzyme ADH-3, pH 10.0); Rattus norvegicus [Julia 1987]
- 0.35 mM for 3beta,7alpha-12alpha-trihydroxy-5beta-cholanoate (isoenzyme 4); Rattus norvegicus [Mezey 1983]
- 0.35 mM for beta-NAD+ (in presence of 1 mM SDS); Saccharomyces cerevisiae [Abuin 2008]
- 0.35 mM for butan-2-ol; Saccharolobus solfataricus [Rella 1987]
- 0.35 mM for butanol; Alligator mississippiensis [Persson 1993]
- 0.35 mM for NADH; Aspergillus nidulans [Creaser 1985]
- 0.36 mM for 1,4-Butanediol (pH 10, 60°C); Pyrobaculum calidifontis [Ashraf 2017a]
- 0.36 mM for acycloNAD+ (substrate ethanol, pH 8.0, 25°C); Equus caballus [Malver 2014]
- 0.364 mM for acetaldehyde (wild-type, pH 8.0, 60°C); Geobacillus stearothermophilus [Kirmair 2015]
- 0.39 mM for 1-Octanol (isozyme ADH3, at 21-23°C); Homo sapiens [Kollock 2008]
- 0.39 mM for allyl alcohol (pH 7.3, 37°C); Equus caballus [Fontaine 2002]
- 0.39 mM for Cyclohexanol; Alligator mississippiensis [Persson 1993]
- 0.39 mM for NAD+ (at pH 7.0 and 25°C); Euglena gracilis [Palma-Gutierrez 2008]
- 0.396 mM for 1-Pentanol (pH 8.0, 60°C); Aeropyrum pernix [Hirakawa 2004]
- 0.4 mM for 4-bromobenzyl alcohol (carboxymethylated enzyme, at 55°C); Saccharolobus solfataricus [Raia 1996]
- 0.4 mM for acetophenone (pH 6.0, 37°C, recombinant enzyme expressed from Arxula adeninivorans); Rhodococcus ruber [Giersberg 2012]
- 0.4 mM for benzaldehyde (pH 6.5, 65°C); Yokenella sp. [Ying 2014]
- 0.41 mM for (R)-2-butanol (wild type enzyme, in 0.1 M glycine-NaOH buffer (pH 10.5), at 65°C); Saccharolobus solfataricus [Pennacchio 2009]
- 0.41 mM for butan-2-ol; Drosophila simulans [Juan 1981]
- 0.43 mM for benzil (65°C, pH 5.0); Sulfolobus acidocaldarius [Pennacchio 2013a]
- 0.43 mM for ethanol (50°C, pH 9.0); Flavobacterium frigidimaris [Kazuoka 2007]
- 0.44 mM for 2,3-Butanediol (pH 8.8, 45°C, wild-type enzyme, cofactor: NAP+); Pyrococcus furiosus [Solanki 2017]
- 0.44 mM for benzylalcohol (2 mM zinc sulfate in 100 mM glycine-NaOH (pH 10.5) at 65°C); Saccharolobus solfataricus [Chong 2007]
- 0.44 mM for NAD+ (65°C, pH 8.0); Sulfolobus acidocaldarius [Pennacchio 2010a]
- 0.44 mM for NAD+ (pH 8.0, 65°C); Sulfolobus acidocaldarius [Pennacchio 2010a]
- 0.45 mM for ethanol; Homo sapiens [Woronick 1975]
- 0.45 mM for ethanol (pH 10.8); Oryctolagus cuniculus [Hoshino 1985]
- 0.45 mM for ethanol (pH 9.0, 22°C, recombinant enzyme); Ogataea angusta [Suwannarangsee 2012]
- 0.45 mM for NAD+ (pH 7.7, 60°C); Geobacillus stearothermophilus [Pennacchio 2013b]
- 0.46 mM for NAD+ (45°C, pH 8.8, cosubstrate: 2,3-butanediol, mutant enzyme K249G/H255R); Pyrococcus furiosus [Campbell 2010]
- 0.48 mM for Butanal (cosubstrate NADH, pH 7.0, 30°C); Mycobacterium sp. [Takeda 2014]
- 0.48 mM for ethanol (recombinant isozyme ADH1, pH 7.5, 25°C); Mus musculus [Martras 2004b]
- 0.48 mM for NAD+ (pH 8.8, 45°C, mutant enzyme G211C); Pyrococcus furiosus [Solanki 2017]
- 0.487 mM for NAD+; Candida sp. (in: Saccharomycetales) [Yabe 1992]
- 0.5 mM for 1-Octanol (isoenzyme ADH-1, pH 7.5); Rattus norvegicus [Julia 1987]
- 0.5 mM for ethanol (isoenzyme AA-ADH); Mesocricetus auratus [Keung 1996]
- 0.5 mM for NAD+ (carboxymethylated enzyme, at 55°C); Saccharolobus solfataricus [Raia 1996]
- 0.5 mM for NAD+ (mutant A25Y, pH 7.0, 30°C); Moraxella sp. [Nagel 2013]
- 0.5 mM for NAD+ (mutant Y25A/W49F/W167Y, 30°C, pH not specified in the publication); Geobacillus stearothermophilus [Meadows 2014]
- 0.5 mM for NAD+ (wild type enzyme, at 65°C, in the presence of benzyl alcohol); Saccharolobus solfataricus [Giordano 1999]
- 0.5 mM for NAD+ (wild type enzyme, in 0.1 M glycine-NaOH buffer (pH 10.5), at 65°C); Saccharolobus solfataricus [Pennacchio 2009]
- 0.5 mM for propan-2-ol; Saccharolobus solfataricus [Rella 1987]
- 0.51 mM for 1-Octanol (isoenzyme ADH-2, pH 10.0); Rattus norvegicus [Julia 1987]
- 0.53 mM for 4-chloroacetophenone (pH 6.0, 37°C, recombinant enzyme expressed from Saccharomyces cerevisiae); Rhodococcus ruber [Giersberg 2012]
- 0.55 mM for 1-Octanol; Homo sapiens [Dafeldecker 1986]
- 0.58 mM for N-benzyl-3-pyrrolidinone; Devosia riboflavina [Kizaki 2008]
- 0.59 mM for propanal (33°C, pH 7); Corynebacterium glutamicum R [Kotrbova-Kozak 2007]
- 0.596 mM for 1-butanol (pH 8.0, 60°C); Aeropyrum pernix [Hirakawa 2004]
- 0.6 mM for 1-propanol (wild type enzyme, at 65°C); Saccharolobus solfataricus [Giordano 1999]
- 0.6 mM for 2-propanol (in the presence of 3 mM NAD+, in 0.1 M glycine-NaOH, pH 9.2, at 65°C); Saccharolobus solfataricus [Raia 2001]
- 0.6 mM for 2-propanol (native enzyme, at 55°C); Saccharolobus solfataricus [Raia 1996]
- 0.6 mM for acetaldehyde; Petroselinum crispum [Liang 1990]
- 0.6 mM for NAD+ (pH 8.8, 70°C); Pyrococcus furiosus [Machielsen 2006]
- 0.6 mM for NADPH (pH 6.5, 65°C); Yokenella sp. [Ying 2014]
- 0.6 mM for Octanol (pH and temperature not specified in the publication); Scyliorhinus canicula [Cederlund 2011]
- 0.61 mM for acycloNAD+ (substrate benzyl alcohol, pH 8.0, 25°C); Equus caballus [Malver 2014]
- 0.611 mM for n-butanol (wild-type, pH 8.0, 60°C); Geobacillus stearothermophilus [Kirmair 2015]
- 0.63 mM for ethanol (isoenzyme gamma2,gamma2); Homo sapiens [Yin 1984]
- 0.63 mM for Hexanol (recombinant isozyme ADH4, pH 10.5, 25°C); Mus musculus [Martras 2004b]
- 0.66 mM for acetophenone (pH 6.0, 37°C, recombinant enzyme expressed from Saccharomyces cerevisiae); Rhodococcus ruber [Giersberg 2012]
- 0.67 mM for 1-Heptanol (mutant enzyme W95L/N249Y, in 0.1 M glycine-NaOH buffer (pH 10.5), at 65°C); Saccharolobus solfataricus [Pennacchio 2009]
- 0.67 mM for acetaldehyde (pH 6.0, 22°C, recombinant enzyme); Ogataea angusta [Suwannarangsee 2012]
- 0.67 mM for Glutaraldehyde (pH 6, 60°C); Pyrobaculum calidifontis [Ashraf 2017a]
- 0.694 mM for tert-butyl acetoacetate (pH 8.0, 60°C); Aeropyrum pernix [Hirakawa 2004]
- 0.7 mM for ethanol; Oncorhynchus mykiss [Bauermeister 1978]
- 0.7 mM for ethanol (in the presence of 3 mM NAD+, in 0.1 M glycine-NaOH, pH 9.2, at 65°C); Saccharolobus solfataricus [Raia 2001]
- 0.7 mM for ethanol (native enzyme, at 55°C); Saccharolobus solfataricus [Raia 1996]
- 0.7 mM for NADP+ (pH 8.0, 55°C); Yokenella sp. [Ying 2014]
- 0.703 mM for Cyclohexanol (pH 8.0, 60°C); Aeropyrum pernix [Hirakawa 2004]
- 0.71 mM for beta-NAD+ (in presence of 3 mM SDS); Saccharomyces cerevisiae [Abuin 2008]
- 0.71 mM for crotyl alcohol (pH 7.3, 37°C); Equus caballus [Fontaine 2002]
- 0.71 mM for isatin (65°C, pH 5.5); Sulfolobus acidocaldarius [Pennacchio 2010a]
- 0.71 mM for isatin (pH 5.5, 65°C); Sulfolobus acidocaldarius [Pennacchio 2010a]
- 0.72 mM for Cyclohexanol; Scaptodrosophila lebanonensis [Winberg 1986]
- 0.73 mM for (S)-2-pentanol; Equus caballus [Adolph 1991]
- 0.74 mM for acetaldehyde (pH 7.0, 30°C, with NADH); Saccharomyces cerevisiae [Ouyang 2021]
- 0.75 mM for NADH (mutant enzyme W95L/N249Y, in 0.1 M glycine-NaOH buffer (pH 10.5), at 65°C); Saccharolobus solfataricus [Pennacchio 2009]
- 0.752 mM for 2-Pentanol (pH 8.0, 60°C); Aeropyrum pernix [Hirakawa 2004]
- 0.76 mM for Cyclohexanol (isoenzyme AA-ADH); Mesocricetus auratus [Keung 1996]
- 0.76 mM for ethanol (isoenzyme 2); Rattus norvegicus [Mezey 1983]
- 0.76 mM for ethanol (isoenzyme BB-ADH); Mesocricetus auratus [Keung 1996]
- 0.76 mM for Isobutyraldehyde (mutant enzyme W95L/N249Y, in 0.1 M glycine-NaOH buffer (pH 10.5), at 65°C); Saccharolobus solfataricus [Pennacchio 2009]
- 0.77 mM for ethanol (isozyme ADH1C, at 21-23°C); Homo sapiens [Kollock 2008]
- 0.78 mM for methanol; Methylorubrum extorquens [Koutsompogeras 2006]
- 0.79 mM for butanol; Homo sapiens [Kedishvili 1995]
- 0.79 mM for NAD+ (pH 8.0); Magnusiomyces capitatus [Yamada-Onodera 2007]
- 0.8 mM for benzyl alcohol (mutant Y25A/W49F/W167Y, 30°C, pH not specified in the publication); Geobacillus stearothermophilus [Meadows 2014]
- 0.8 mM for benzyl alcohol (native enzyme, at 55°C); Saccharolobus solfataricus [Raia 1996]
- 0.8 mM for benzylalcohol (in the presence of 3 mM NAD+, in 0.1 M glycine-NaOH, pH 9.2, at 65°C); Saccharolobus solfataricus [Raia 2001]
- 0.8 mM for ethanol; Rattus norvegicus [Herrera 1983]
- 0.8 mM for ethanol (pyrazole-sensitive enzyme, pH 10.0); Saimiri sciureus [Dafeldecker 1981a]
- 0.8 mM for Octanol; Homo sapiens [Pares 1981]
- 0.81 mM for 4-methylpentan-1-ol; Scaptodrosophila lebanonensis [Winberg 1986]
- 0.81 mM for isoborneol (65°C, pH 10.5); Sulfolobus acidocaldarius [Pennacchio 2013a]
- 0.83 mM for acetaldehyde (mutant S110P/Y295C, pH 6.7, 30°C); Saccharomyces cerevisiae [Laadan 2014]
- 0.83 mM for ethanol (recombinant isozyme ADH1, pH 10.5, 25°C); Mus musculus [Martras 2004b]
- 0.84 mM for ethanol (isoenzyme beta2,beta2, 0.1 M sodium phosphate buffer, pH 7.5, 25°C); Homo sapiens [Burnell 1989]
- 0.85 mM for S-(-)-trans-bicyclo(2.2.1)-heptanol; Scaptodrosophila lebanonensis [Winberg 1986]
- 0.86 mM for 4-methoxybenzaldehyde (mutant enzyme N249Y, at 65°C); Saccharolobus solfataricus [Giordano 1999]
- 0.86 mM for butan-2-ol; Drosophila melanogaster [Juan 1981]
- 0.864 mM for 2-phenylpropionaldehyde; Brevibacterium sp. [Hirano 2005]
- 0.87 mM for NADH (pH 6.0); Magnusiomyces capitatus [Yamada-Onodera 2007]
- 0.88 mM for 1-Hexanol (mutant enzyme W95L/N249Y, in 0.1 M glycine-NaOH buffer (pH 10.5), at 65°C); Saccharolobus solfataricus [Pennacchio 2009]
- 0.9 mM for 3-bromobenzyl alcohol (carboxymethylated enzyme, at 55°C); Saccharolobus solfataricus [Raia 1996]
- 0.9 mM for 3-hydroxy-2-butanone (45°C, pH 6.1, cosubstrate: NADH, wild-type enzyme); Pyrococcus furiosus [Campbell 2010]
- 0.9 mM for NAD+ (mutant Y25A/W49F/W87F, 30°C, pH not specified in the publication); Geobacillus stearothermophilus [Meadows 2014]
- 0.9 mM for NAD+ (reduction of ethanol); Aspergillus nidulans [Creaser 1985]
- 0.91 mM for 2,3-Butanediol (pH 8.8, 45°C, mutant enzyme G211S, cofactor: NADP+); Pyrococcus furiosus [Solanki 2017]
- 0.91 mM for ethanol (wild-type, pH 8.0, 60°C); Geobacillus stearothermophilus [Kirmair 2015]
- 0.91 mM for phenylacetaldehyde (pH 6.0, 37°C, recombinant enzyme expressed from Arxula adeninivorans); Rhodococcus ruber [Giersberg 2012]
- 0.91 mM for Propanol; Homo sapiens [Yin 1990]
- 0.92 mM for acetaldehyde (33°C, pH 7); Corynebacterium glutamicum R [Kotrbova-Kozak 2007]
- 0.93 mM for propan-2-ol; Drosophila simulans [Juan 1981]
- 0.94 mM for ethanol (isoenzyme beta2,beta2); Homo sapiens [Yin 1984]
- 0.95 mM for S-(-)-2-methylbutan-1-ol; Scaptodrosophila lebanonensis [Winberg 1986]
- 1 mM for cis-4-methylcyclohexanol; Scaptodrosophila lebanonensis [Winberg 1986]
- 1 mM for ethanol (isoenzyme gamma1,gamma1); Homo sapiens [Yin 1984]
- 1 mM for ethyl benzoylformate (65°C); Thermus thermophilus [Pennacchio 2008]
- 1 mM for ethyl oxo(phenyl)acetate (pH 10.5, 65°C); Thermus thermophilus [Pennacchio 2008]
- 1 mM for NAD+ (mutant Y25A, 30°C, pH not specified in the publication); Geobacillus stearothermophilus [Meadows 2014]
- 1 mM for NAD+ (mutant Y25A, pH 7.0, 30°C); Geobacillus stearothermophilus [Nagel 2013]
- 1.03 mM for 1-propanol (pH 8.0, 60°C); Aeropyrum pernix [Hirakawa 2004]
- 1.04 mM for ethanol (60°C, pH 9.0); Flavobacterium frigidimaris [Kazuoka 2007]
- 1.05 mM for (S)-alpha-tetralol (65°C, pH 8.0); Sulfolobus acidocaldarius [Pennacchio 2010a]
- 1.05 mM for (S)-alpha-tetralol (pH 8.0, 65°C); Sulfolobus acidocaldarius [Pennacchio 2010a]
- 1.05 mM for 2-butanol (pH 8.0, 60°C); Aeropyrum pernix [Hirakawa 2004]
- 1.1 mM for 2-propanol; Scaptodrosophila lebanonensis [Winberg 1986]
- 1.1 mM for NAD+ (wild-type, 30°C, pH not specified in the publication); Geobacillus stearothermophilus [Meadows 2014]
- 1.1 mM for NAD+ (wild-type, pH 7.0, 30°C); Geobacillus stearothermophilus [Nagel 2013]
- 1.1 mM for trans-4-methylcyclohexanol; Scaptodrosophila lebanonensis [Winberg 1986]
- 1.11 mM for 4-chloroacetophenone (pH 6.0, 37°C, recombinant enzyme expressed from Arxula adeninivorans); Rhodococcus ruber [Giersberg 2012]
- 1.12 mM for ethanol (in the presence of 0.025 mM Cu2+, at pH 9.5 and 37°C); Bacillus subtilis [Ashraf 2017b]
- 1.12 mM for NAD+ (pH 8.5); Crocus sativus [Hadizadeh 2004]
- 1.13 mM for 4-methoxybenzyl alcohol (pH 8.0, 60°C); Aeropyrum pernix [Hirakawa 2004]
- 1.16 mM for 2-Heptanone (pH 8.0, 60°C); Aeropyrum pernix [Hirakawa 2004]
- 1.2 mM for 3-Methoxybenzyl alcohol (native enzyme, at 55°C); Saccharolobus solfataricus [Raia 1996]
- 1.2 mM for 3-methoxybenzylalcohol (in the presence of 3 mM NAD+, in 0.1 M glycine-NaOH, pH 9.2, at 65°C); Saccharolobus solfataricus [Raia 2001]
- 1.2 mM for 3-methoxybenzylalcohol (in the presence of 5 mM benzylalcohol, in 0.1 M glycine-NaOH, pH 9.2, at 65°C); Saccharolobus solfataricus [Raia 2001]
- 1.2 mM for acetaldehyde (pH 7.0, temperature not specified in the publication); Kluyveromyces marxianus [Liang 2014]
- 1.2 mM for NAD+ (isozyme ADH I, pH 8.5, 25°C); Acetobacter pasteurianus [Chinnawirotpisan 2003]
- 1.2 mM for Octanol; Homo sapiens [Wagner 1984]
- 1.2 mM for R-(+)-cis-verbenol; Scaptodrosophila lebanonensis [Winberg 1986]
- 1.23 mM for beta-NAD+ (in presence of 50 mM SDS); Saccharomyces cerevisiae [Abuin 2008]
- 1.23 mM for ethanol; Alligator mississippiensis [Persson 1993]
- 1.24 mM for 4-methoxybenzyl alcohol (mutant enzyme N249Y, at 65°C); Saccharolobus solfataricus [Giordano 1999]
- 1.24 mM for propionaldehyde; Equus caballus [Ryzewski 1977]
- 1.25 mM for acetaldehyde; Chlamydomonas moewusii [Grondal 1983]
- 1.25 mM for acetaldehyde (isoenzyme II); Hordeum vulgare [Mayne 1985]
- 1.26 mM for iso-propanol (pH 7.5, 23°C); Geobacillus stearothermophilus [Guo 2019]
- 1.28 mM for (R)-alpha-tetralol (pH 8.0, 65°C); Sulfolobus acidocaldarius [Pennacchio 2010a]
- 1.3 mM for (R)-alpha-tetralol (65°C, pH 8.0); Sulfolobus acidocaldarius [Pennacchio 2010a]
- 1.3 mM for 2,3-Butanediol (45°C, pH 8.8, cosubstrate: NADP+, wild-type enzyme); Pyrococcus furiosus [Campbell 2010]
- 1.3 mM for 4-methoxybenzyl alcohol (mutant enzyme W95L/N249Y, in 0.1 M glycine-NaOH buffer (pH 10.5), at 65°C); Saccharolobus solfataricus [Pennacchio 2009]
- 1.3 mM for 4-methoxybenzyl alcohol (native enzyme, at 55°C); Saccharolobus solfataricus [Raia 1996]
- 1.3 mM for 4-methoxybenzylalcohol (in the presence of 3 mM NAD+, in 0.1 M glycine-NaOH, pH 9.2, at 65°C); Saccharolobus solfataricus [Raia 2001]
- 1.3 mM for acetaldehyde (enzyme form ADH II); Zymomonas mobilis [Kinoshita 1985]
- 1.3 mM for Cyclopentanone; Saccharolobus solfataricus [Rella 1987]
- 1.3 mM for ethanol; Aspergillus nidulans [Creaser 1985]
- 1.3 mM for NAD+ (mutant W49F/W87F, 30°C, pH not specified in the publication); Geobacillus stearothermophilus [Meadows 2014]
- 1.3 mM for propan-2-ol; Aspergillus nidulans [Creaser 1985]
- 1.33 mM for ethanol (2 mM zinc sulfate in 100 mM glycine-NaOH (pH 10.5) at 65°C); Saccharolobus solfataricus [Chong 2007]
- 1.35 mM for (S)-2-butanol; Equus caballus [Adolph 1991]
- 1.37 mM for ethanol (isoenzyme 1); Rattus norvegicus [Mezey 1983]
- 1.39 mM for cyclohexanone (pH 8.0, 60°C); Aeropyrum pernix [Hirakawa 2004]
- 1.39 mM for Propanol; Homo sapiens [Kedishvili 1995]
- 1.4 mM for 12-hydroxydodecanoate (isoenzyme ADH-1, pH 10.0); Rattus norvegicus [Julia 1987]
- 1.4 mM for 4-methoxybenzyl alcohol (carboxymethylated enzyme, at 55°C); Saccharolobus solfataricus [Raia 1996]
- 1.4 mM for benzyl alcohol (isoenzyme ADH-1, pH 10.0); Rattus norvegicus [Julia 1987]
- 1.4 mM for ethanol (isoenzyme ADH-3, pH 10.0 and pH 7.5); Rattus norvegicus [Julia 1987]
- 1.4 mM for m-nitrobenzaldehyde (isoenzyme ADH-1, pH 7.5); Rattus norvegicus [Julia 1987]
- 1.4 mM for NADH (cosubstrate acetaldehyde, pH 8, 60°C); Geobacillus thermodenitrificans [Liu 2009]
- 1.41 mM for ethanol (isoenzyme 4); Rattus norvegicus [Mezey 1983]
- 1.45 mM for acetaldehyde (isoenzyme I); Hordeum vulgare [Mayne 1985]
- 1.5 mM for 2,3-Butanediol (pH 8.8, 45°C, mutant enzyme G211InsG, cofactor: NADP+); Pyrococcus furiosus [Solanki 2017]
- 1.5 mM for benzyl alcohol (mutant W87A, pH 7.0, 30°C); Geobacillus stearothermophilus [Nagel 2013]
- 1.5 mM for benzyl alcohol (mutant enzyme N249Y, at 65°C); Saccharolobus solfataricus [Giordano 1999]
- 1.5 mM for cinnamyl alcohol (mutant enzyme W54L); Equus caballus [Weinhold 1995]

References:
[Herrera 1983] Herrera, E.; Zorzano, A.; Fresneda, V. Comparative kinetics of human and rat liver alcohol dehydrogenase (1983), Biochem. Soc. Trans., 11, 729-730.
[Dafeldecker 1986] Dafeldecker, W.P.; Vallee, B.L. Organ-specific human alcohol dehydrogenase: isolation and characterization of isozymes from testis (1986), Biochem. Biophys. Res. Commun., 134, 1056-1063.
[Woronick 1975] Woronick, C.L. Alcohol dehydrogenase from human liver (1975), Methods Enzymol., 41B, 369-374.
[Yin 1984] Yin, S.J.; Bosron, W.F.; Magnes, L.J.; Li, T.K. Human liver alcohol dehydrogenase: purification and kinetic characterization of the beta 2 beta 2, beta 2 beta 1, alpha beta 2, and beta 2 gamma 1 Oriental isoenzymes (1984), Biochemistry, 23, 5847-5853.
[Wagner 1984] Wagner, F.W.; Pares, X.; Holmquist, B.; Vallee, B.L. Physical and enzymatic properties of a class III isozyme of human liver alcohol dehydrogenase: chi-ADH (1984), Biochemistry, 23, 2193-2199.
[Burnell 1989] Burnell, J.C.; Li, T.K.; Bosron, W.F. Purification and steady-state kinetic characterization of human liver beta 3 beta 3 alcohol dehydrogenase (1989), Biochemistry, 28, 6810-6815.
[Pares 1981] Pares, X.; Vallee, B.L. New human liver alcohol dehydrogenase forms with unique kinetic characteristics (1981), Biochem. Biophys. Res. Commun., 98, 122-130.
[Dafeldecker 1981a] Dafeldecker, W.P.; Pares, X.; Vallee, B.L.; Bosron, W.F.; Li, T.K. Simian liver alcohol dehydrogenase: isolation and characterization of isoenzymes from Saimiri sciureus (1981), Biochemistry, 20, 856-861.
[Adolph 1991] Adolph, H.W.; Maurer, P.; Schneider-Bernloehr, H.; Sartorius, C.; Zeppezauer, M. Substrate specificity and stereoselectivity of horse liver alcohol dehydrogenase. Kinetic evaluation of binding and activation parameters controlling the catalytic cycles of unbranched, acyclic secondary alcohols and ketones as substrates of the native and active-site-specific Co(II)-substituted enzyme (1991), Eur. J. Biochem., 201, 615-625.
[Ryzewski 1977] Ryzewski, C.N.; Pietruszko, R. Horse liver alcohol dehydrogenase SS: purification and characterization of the homogenous isoenzyme (1977), Arch. Biochem. Biophys., 183, 73-82.
[Hoshino 1985] Hoshino, T.; Ishigura, I.; Ohta, Y. Rabbit liver alcohol dehydrogenase: purification and properties (1985), J. Biochem., 97, 1163-1172.
[Julia 1987] Julia, P.; Farres, J.; Pares, X. Characterization of three isoenzymes of rat alcohol dehydrogenase. Tissue distribution and physical and enzymatic properties (1987), Eur. J. Biochem., 162, 179-189.
[Mezey 1983] Mezey, E.; Potter, J.J. Separation and partial characterization of multiple forms of rat liver alcohol dehydrogenase (1983), Arch. Biochem. Biophys., 225, 787-794.
[Kedishvili 1995] Kedishvili, N.Y.; Bosron, W.F.; Stone, C.L.; Hurley, T.D.; Peggs, C.F.; Thomasson, H.R.; Popov, K.M.; Carr, L.G.; Edenberg, H.J.; Li, T.K. Expression and kinetic characterization of recombinant human stomach alcohol dehydrogenase. Active-site amino acid sequence explains substrate specificity copared with liver isozymes (1995), J. Biol. Chem., 270, 3625-3630.
[Bauermeister 1978] Bauermeister, A.; Sargent, J. Purification and properties of an alcohol dehydrogenase from the liver and intestinal caecum of rainbow trout (Salmo gairdnerii) (1978), Biochem. Soc. Trans., 6, 222-224.
[Winberg 1986] Winberg, J.O.; Hovik, R.; McKinley-McKee, J.S.; Juan, E.; Gonzalez-Duarte, R. Biochemical properties of alcohol dehydrogenase from Drosophila lebanonensis (1986), Biochem. J., 235, 481-490.
[Juan 1981] Juan, E.; Gonzalez-Duarte, R. Determination of some biochemical and structural features of alcohol dehydrogenases from Drosophila simulans and Drosophila virilis. Comparison of their properties with the Drosophila melanogaster Adhs enzyme (1981), Biochem. J., 195, 61-69.
[Rella 1987] Rella, R.; Raia, C.A.; Pensa, M.; Pisani, F.M.; Gambacorta, A.; de Rosa, M.; Rossi, M. A novel archaebacterial NAD+-dependent alcohol dehydrogenase. Purification and properties (1987), Eur. J. Biochem., 167, 475-479.
[Kinoshita 1985] Kinoshita, S.; Kakizono, T.; Kadota, K.; Das, K.; Taguchi, H. Purification of two alcohol dehydrogenases from Zymomonas mobilis and their properties (1985), Appl. Microbiol. Biotechnol., 22, 249-254.
[Grondal 1983] Grondal, E.J.M.; Betz, A.; Kreuzberg, K. Partial purification and properties of alcohol dehydrogenase from unicellular green alga Chlamydomonas moewusii (1983), Phytochemistry, 22, 1695-1699.
[Liang 1990] Liang, Z.Q.; Hayase, F.; Nishimura, T.; Kato, H. Purification and characterization of NAD-dependent alcohol dehydrogenase and NADH-dependent 2-oxoaldehyde reductase from parsley (1990), Agric. Biol. Chem., 54, 1717-1719.
[Mayne 1985] Mayne, M.G.; Lea, P.J. Properties of three sets of isoenzymes of alcohol dehydrogenase isolated from barley (Hordeum vulgare) (1985), Phytochemistry, 24, 1433-1438.
[Creaser 1985] Creaser, E.H.; Porter, R.L.; Britt, K.A.; Pateman, J.A.; Doy, C.H. Purification and preliminary characterization of alcohol dehydrogenase from Aspergillus nidulans (1985), Biochem. J., 225, 449-454.
[Yabe 1992] Yabe, M.; Shitara, K.; Kawashima, J.; Shinoyama, H.; Ando, A.; Fujii, T. Purification and properties of an alcohol dehydrogenase isozyme from a methanol-using yeast, Candida sp. N-16 (1992), Biosci. Biotechnol. Biochem., 56, 338-339.
[Weinhold 1995] Weinhold, E.G.; Benner, S.A. Engineering yeast alcohol dehydrogenase. Replacing Trp54 by Leu broadens substrate specificity (1995), Protein Eng., 8, 457-461.
[Pocker 1996] Pocker, Y.; Li, H. Mechanistic enzymology of liver alcohol dehydrogenase. Kinetic and stereochemical characterization of retinal oxidation and reduction (1996), Adv. Exp.Med. Biol., 6, 331-338.
[Keung 1996] Keung, W.M. Isolation and characterization of three alcohol dehydrogenase isozymes from Syrian golden hamster (1996), Alcohol. Clin. Exp. Res., 20, 213-220.
[Yin 1990] Yin, S.J.; Wang, M.F.; Liao, C.S.; Chen, C.M.; Wu, C.W. Identification of a human stomach alcohol dehydrogenase with distinctive kinetic properties (1990), Biochem. Int., 22, 829-835.
[Hensgens 1993] Hensgens, C.M.H.; Vonck, J.; van Beeumen, J.; Bruggen, E.F.J.; Hansen, T.A. Purification and characterization of an oxygen-labile, NAD-dependent alcohol dehydrogenase from Desulfovibrio gigas (1993), J. Bacteriol., 175, 2859-2863.
[Persson 1993] Persson, B.; Bergman, T.; Keung, W.M.; Waldenstroem, U.; Holmquist, B.; Vallee, B.L.; Joernvall, H. Basic features of class-I alcohol dehydrogenase variable and constant segments coordinated by inter-class and intra-class variabvility. Conclusions from characterization of the alligator enzyme (1993), Eur. J. Biochem., 216, 49-56.
[Hadizadeh 2004] Hadizadeh, M.; Keyhani, E. Detection and kinetic properties of alcohol dehydrogenase in dormant corm of Crocus sativus L (2004), Acta Hortic., 650, 127-139.
[Chinnawirotpisan 2003] Chinnawirotpisan, P.; Matsushita, K.; Toyama, H.; Adachi, O.; Limtong, S.; Theeragool, G. Purification and characterization of two NAD-dependent alcohol dehydrogenases (ADHs) induced in the quinoprotein ADH-deficient mutant of Acetobacter pasteurianus SKU1108 (2003), Biosci. Biotechnol. Biochem., 67, 958-965.
[Fontaine 2002] Fontaine, F.R.; Dunlop, R.A.; Petersen, D.R.; Burcham, P.C. Oxidative bioactivation of crotyl alcohol to the toxic endogenous aldehyde crotonaldehyde: association of protein carbonylation with toxicity in mouse hepatocytes (2002), Chem. Res. Toxicol., 15, 1051-1058.
[Martras 2004b] Martras, S.; Alvarez, R.; Martinez, S.E.; Torres, D.; Gallego, O.; Duester, G.; Farres, J.; de Lera, A.R.; Pares, X. The specificity of alcohol dehydrogenase with cis-retinoids. Activity with 11-cis-retinol and localization in retina (2004), Eur. J. Biochem., 271, 1660-1670.
[Machielsen 2006] Machielsen, R.; Uria, A.R.; Kengen, S.W.; van der Oost, J. Production and characterization of a thermostable alcohol dehydrogenase that belongs to the aldo-keto reductase uperfamily (2006), Appl. Environ. Microbiol., 72, 233-238.
[Kazuoka 2007] Kazuoka, T.; Oikawa, T.; Muraoka, I.; Kuroda, S.; Soda, K. A cold-active and thermostable alcohol dehydrogenase of a psychrotorelant from Antarctic seawater, Flavobacterium frigidimaris KUC-1 (2007), Extremophiles, 11, 257-267.
[Koutsompogeras 2006] Koutsompogeras, P.; Kyriacou, A.; Zabetakis, I. Characterizing NAD-dependent alcohol dehydrogenase enzymes of Methylobacterium extorquens and strawberry (Fragaria x ananassa cv. Elsanta) (2006), J. Agric. Food Chem., 54, 235-242.
[Hirano 2005] Hirano, J.; Miyamoto, K.; Ohta, H. Purification and characterization of the alcohol dehydrogenase with a broad substrate specificity originated from 2-phenylethanol-assimilating Brevibacterium sp. KU 1309 (2005), J. Biosci. Bioeng., 100, 318-322.
[Raia 1996] Raia, C.A.; Caruso, C.; Marino, M.; Vespa, N.; Rossi, M. Activation of Sulfolobus solfataricus alcohol dehydrogenase by modification of cysteine residue 38 with iodoacetic acid (1996), Biochemistry, 35, 638-647.
[Giordano 1999] Giordano, A.; Cannio, R.; La Cara, F.; Bartolucci, S.; Rossi, M.; Raia, C.A. Asn249Tyr substitution at the coenzyme binding domain activates Sulfolobus solfataricus alcohol dehydrogenase and increases its thermal stability. (1999), Biochemistry, 38, 3043-3054.
[Chong 2007] Chong, P.K.; Burja, A.M.; Radianingtyas, H.; Fazeli, A.; Wright, P.C. Proteome and transcriptional analysis of ethanol-grown Sulfolobus solfataricus P2 reveals ADH2, a potential alcohol dehydrogenase (2007), J. Proteome Res., 6, 3985-3994.
[Raia 2001] Raia, C.A.; Giordano, A.; Rossi, M. Alcohol dehydrogenase from Sulfolobus solfataricus (2001), Methods Enzymol., 331, 176-195.
[Pennacchio 2008] Pennacchio, A.; Pucci, B.; Secundo, F.; La Cara, F.; Rossi, M.; Raia, C.A. Purification and characterization of a novel recombinant highly enantioselective short-chain NAD(H)-dependent alcohol dehydrogenase from Thermus thermophilus (2008), Appl. Environ. Microbiol., 74, 3949-3958.
[Kotrbova-Kozak 2007] Kotrbova-Kozak, A.; Kotrba, P.; Inui, M.; Sajdok, J.; Yukawa, H. Transcriptionally regulated adhA gene encodes alcohol dehydrogenase required for ethanol and n-propanol utilization in Corynebacterium glutamicum R (2007), Appl. Microbiol. Biotechnol., 76, 1347-1356.
[Cao 2008] Cao, Y.; Liao, L.; Xu, X.W.; Oren, A.; Wang, C.; Zhu, X.F.; Wu, M. Characterization of alcohol dehydrogenase from the haloalkaliphilic archaeon Natronomonas pharaonis (2008), Extremophiles, 12, 471-476.
[Yamada-Onodera 2007] Yamada-Onodera, K.; Fukui, M.; Tani, Y. Purification and characterization of alcohol dehydrogenase reducing N-benzyl-3-pyrrolidinone from Geotrichum capitatum (2007), J. Biosci. Bioeng., 103, 174-178.
[Kizaki 2008] Kizaki, N.; Yasohara, Y.; Nagashima, N.; Hasegawa, J. Characterization of novel alcohol dehydrogenase of Devosia riboflavina involved in stereoselective reduction of 3-pyrrolidinone derivatives (2008), J. Mol. Catal. B, 51, 73-80.
[Abuin 2008] Abuin, E.; Lissi, E.; Leon, L. Kinetics of ethanol oxidation catalyzed by yeast alcohol dehydrogenase in aqueous solutions of sodium dodecylsulfate (2008), Protein J., 27, 247-252.
[Pennacchio 2009] Pennacchio, A.; Esposito, L.; Zagari, A.; Rossi, M.; Raia, C.A. Role of Tryptophan 95 in substrate specificity and structural stability of Sulfolobus solfataricus alcohol dehydrogenase (2009), Extremophiles, 13, 751-761.
[Palma-Gutierrez 2008] Palma-Gutierrez, H.; Rodriguez-Zavala, J.; Jasso-Chavez, R.; Moreno-Sanchez, R.; Saavedra, E. Gene cloning and biochemical characterization of an alcohol dehydrogenase from Euglena gracilis (2008), J. Eukaryot. Microbiol., 55, 554-561.
[Kollock 2008] Kollock, R.; Frank, H.; Seidel, A.; Meinl, W.; Glatt, H. Oxidation of alcohols and reduction of aldehydes derived from methyl- and dimethylpyrenes by cDNA-expressed human alcohol dehydrogenases (2008), Toxicology, 245, 65-75.
[Pennacchio 2013a] Pennacchio, A.; Sannino, V.; Sorrentino, G.; Rossi, M.; Raia, C.A.; Esposito, L. Biochemical and structural characterization of recombinant short-chain NAD(H)-dependent dehydrogenase/reductase from Sulfolobus acidocaldarius highly enantioselective on diaryl diketone benzil (2013), Appl. Microbiol. Biotechnol., 97, 3949-3964.
[Pennacchio 2010a] Pennacchio, A.; Giordano, A.; Pucci, B.; Rossi, M.; Raia, C.A. Biochemical characterization of a recombinant short-chain NAD(H)-dependent dehydrogenase/reductase from Sulfolobus acidocaldarius (2010), Extremophiles, 14, 193-204.
[Suwannarangsee 2012] Suwannarangsee, S.; Kim, S.; Kim, O.C.; Oh, D.B.; Seo, J.W.; Kim, C.H.; Rhee, S.K.; Kang, H.A.; Chulalaksananukul, W.; Kwon, O. Characterization of alcohol dehydrogenase 3 of the thermotolerant methylotrophic yeast Hansenula polymorpha (2012), Appl. Microbiol. Biotechnol., 96, 697-709.
[Cederlund 2011] Cederlund, E.; Hedlund, J.; Hjelmqvist, L.; Jonsson, A.; Shafqat, J.; Norin, A.; Keung, W.M.; Persson, B.; Joernvall, H. Characterization of new medium-chain alcohol dehydrogenases adds resolution to duplications of the class I/III and the sub-class I genes (2011), Chem. Biol. Interact., 191, 8-13.
[Giersberg 2012] Giersberg, M.; Degelmann, A.; Bode, R.; Piontek, M.; Kunze, G. Production of a thermostable alcohol dehydrogenase from Rhodococcus ruber in three different yeast species using the Xplor2 transformation/expression platform (2012), J. Ind. Microbiol. Biotechnol., 39, 1385-1396.
[Pennacchio 2013b] Pennacchio, A.; Rossi, M.; Raia, C.A. Synthesis of cinnamyl alcohol from cinnamaldehyde with Bacillus stearothermophilus alcohol dehydrogenase as the isolated enzyme and in recombinant E. coli cells (2013), Appl. Biochem. Biotechnol., 170, 1482-1490.
[Timpson 2012] Timpson, L.M.; Liliensiek, A.K.; Alsafadi, D.; Cassidy, J.; Sharkeym M.A.; Liddell, S.; Allers, T.; Paradisi, F. A comparison of two novel alcohol dehydrogenase enzymes (ADH1 and ADH2) from the extreme halophile Haloferax volcanii (2012), Appl. Microbiol. Biotechnol., 97, 195-203.
[Hirakawa 2004] Hirakawa, H.; Kamiya, N.; Kawarabayashi, Y.; Nagamune, T. Properties of an alcohol dehydrogenase from the hyperthermophilic archaeon Aeropyrum pernix K1 (2004), J. Biosci. Bioeng., 97, 202-206.
[Ying 2014] Ying, X.; Wang, Y.; Xiong, B.; Wu, T.; Xie, L.; Yu, M.; Wang, Z. Characterization of an allylic/benzyl alcohol dehydrogenase from Yokenella sp. strain WZY002, an organism potentially useful for the synthesis of alpha,beta-unsaturated alcohols from allylic aldehydes and ketones (2014), Appl. Environ. Microbiol., 80, 2399-2409.
[Kirmair 2015] Kirmair, L.; Seiler, D.L.; Skerra, A. Stability engineering of the Geobacillus stearothermophilus alcohol dehydrogenase and application for the synthesis of a polyamide 12 precursor (2015), Appl. Microbiol. Biotechnol., 99, 10501-10513.
[Liang 2014] Liang, J.J.; Zhang, M.L.; Ding, M.; Mai, Z.M.; Wu, S.X.; Du, Y.; Feng, J.X. Alcohol dehydrogenases from Kluyveromyces marxianus: heterologous expression in Escherichia coli and biochemical characterization (2014), BMC Biotechnol., 14, 45.
[Meadows 2014] Meadows, C.W.; Tsang, J.E.; Klinman, J.P. Picosecond-resolved fluorescence studies of substrate and cofactor-binding domain mutants in a thermophilic alcohol dehydrogenase uncover an extended network of communication (2014), J. Am. Chem. Soc., 136, 14821-14833.
[Nagel 2013] Nagel, Z.D.; Cun, S.; Klinman, J.P. Identification of a long-range protein network that modulates active site dynamics in extremophilic alcohol dehydrogenases (2013), J. Biol. Chem., 288, 14087-14097.
[Takeda 2014] Takeda, M.; Anamizu, S.; Motomatsu, S.; Chen, X.; Thapa Chhetri, R. Identification and characterization of a mycobacterial NAD+-dependent alcohol dehydrogenase with superior reduction of diacetyl to (S)-acetoin (2014), Biosci. Biotechnol. Biochem., 78, 1879-1886.
[Malver 2014] Malver, O.; Sebastian, M.J.; Oppenheimer, N.J. Alteration in substrate specificity of horse liver alcohol dehydrogenase by an acyclic nicotinamide analog of NAD(+) (2014), DNA Repair, 23, 95-100.
[Laadan 2014] Laadan, B.; Wallace-Salinas, V.; Carlsson, A.J.; Almeida, J.R.; Radstroem, P.; Gorwa-Grauslund, M.F. Furaldehyde substrate specificity and kinetics of Saccharomyces cerevisiae alcohol dehydrogenase 1 variants (2014), Microb. Cell Fact., 13, 112.
[Ashraf 2017a] Ashraf, R.; Rashid, N.; Kanai, T.; Imanaka, T.; Akhtar, M. Pcal_1311, an alcohol dehydrogenase homologue from Pyrobaculum calidifontis, displays NADH-dependent high aldehyde reductase activity (2017), Extremophiles, 21, 1101-1110.
[Campbell 2010] Campbell, E.; Wheeldon, I.; Banta, S. Broadening the cofactor specificity of a thermostable alcohol dehydrogenase using rational protein design introduces novel kinetic transient behavior (2010), Biotechnol. Bioeng., 107, 763-774 .
[Solanki 2017] Solanki, K.; Abdallah, W.; Banta, S. Engineering the cofactor specificity of an alcohol dehydrogenase via single mutations or insertions distal to the 2'-phosphate group of NADP(H) (2017), Protein Eng. Des. Sel., 30, 373-380 .
[Ashraf 2017b] Ashraf, R.; Rashid, N.; Basheer, S.; Aziz, I.; Akhtar, M. Glutathione-dependent formaldehyde dehydrogenase homolog from Bacillus subtilis strain R5 is a propanol-preferring alcohol dehydrogenase (2017), Biochemistry, 82, 13-23 .
[Guo 2019] Guo, X.; Feng, Y.; Wang, X.; Liu, Y.; Liu, W.; Li, Q.; Wang, J.; Xue, S.; Zhao, Z.K. Characterization of the substrate scope of an alcohol dehydrogenase commonly used as methanol dehydrogenase (2019), Bioorg. Med. Chem. Lett., 29, 1446-1449 .
[Ouyang 2021] Ouyang, Y.; Li, Q.; Kuang, X.; Wang, H.; Wu, J.; Ayepa, E.; Chen, H.; Abrha, G.; Zhang, Z.; Li, X.; Ma, M. YMR152W from Saccharomyces cerevisiae encoding a novel aldehyde reductase for detoxification of aldehydes derived from lignocellulosic biomass (2021), J. Biosci. Bioeng., 131, 39-46 .
[Liu 2009] Liu, X.; Dong, Y.; Zhang, J.; Zhang, A.; Wang, L.; Feng, L. Two novel metal-independent long-chain alkyl alcohol dehydrogenases from Geobacillus thermodenitrificans NG80-2 (2009), Microbiology, 155, 2078-2085 .